# Nigerose
KEGG compound C01518
Also called: Sakebiose; 3-O-alpha-D-Glucopyranosyl-D-glucose

## Properties
- Formula: C12H22O11
- Exact mass: 342.1162
- Mol weight: 342.30

## Reactions
- Nigerose + Orthophosphate <=> D-Glucose + beta-D-Glucose 1-phosphate (R09941, EC 2.4.1.279)
- 1,3-alpha-D-Glucan(n) + (n-2) Orthophosphate <=> Nigerose + (n-2) beta-D-Glucose 1-phosphate (R11140, EC 2.4.1.334)

## Classification
- Compounds with biological roles > Carbohydrates > Oligosaccharides > Disaccharides

## Cross-references
- CAS: 497-48-3
- PubChem: 4683
- ChEBI: 7570
- PDB-CCD: NGR[PDBj]
- J-GLOBAL: J92.820H
